Pathway figure: Different roles and signal transduction pathways of the pheromone receptor Ste2 in the yeast Saccharomyces cerevisiae (Sc) and the fungal phytopathogen Fusarium oxysporum (Fo)
Paper: The role of fungal G protein-coupled receptors in interspecies cell–cell communication. Giovanni Schiesaro, et al. FEMS Microbiol Rev. 2026;50(NA). PMC13308352, F1

Caption: Different roles and signal transduction pathways of the pheromone receptor Ste2 in the yeast Saccharomyces cerevisiae (Sc) and the fungal phytopathogen Fusarium oxysporum (Fo). (A) Due to a conformational change upon interaction with the ⍺-factor pheromone, the GPCR Sc.Ste2 promotes the exchange of GDP with GTP on its G⍺ protein (Gpa1), which in turn releases the GβƔ subunits that activate the pheromone response MAPK pathway. (B) In F. oxysporum, the two mating receptors Fo.Ste2 and Fo.Ste3 are co-expressed and coordinate the perception of F. oxysporum ⍺- and a-pheromones, respectively (self-signals), as well as chemotropism towards plant root exudates (non-self-signals) via the cell wall integrity (CWI) MAPK cascade. Illustration created with BioRender.com
